pseudoisocyanine
Homo sapiens, Comparative Toxicogenomics Database, MeSH C100254

Pseudoisocyanine results in decreased activity of protein:
- SLC22A1 (PMID 12110607)

Interactions in context:
- pseudoisocyanine affects the reaction [SLC22A1 protein results in increased uptake of 1-Methyl-4-phenylpyridinium] (PMID 11388889)
- pseudoisocyanine inhibits the reaction [SLC22A1 protein results in increased uptake of 1-Methyl-4-phenylpyridinium] (PMID 12110607)
- pseudoisocyanine inhibits the reaction [SLC22A2 protein results in increased uptake of 1-Methyl-4-phenylpyridinium] (PMID 12110607)
- pseudoisocyanine inhibits the reaction [SLC22A23 protein results in increased uptake of 1-Methyl-4-phenylpyridinium analog] (PMID 28597291)
- pseudoisocyanine inhibits the reaction [SLC22A3 protein results in increased uptake of 1-Methyl-4-phenylpyridinium] (PMID 12110607, 20858707)
- SLC22A3 protein results in increased uptake of pseudoisocyanine (PMID 28597291)
- pseudoisocyanine inhibits the reaction [SLC29A4 protein results in increased uptake of 1-Methyl-4-phenylpyridinium] (PMID 20858707)

Effects on cell and tissue processes:
- [pseudoisocyanine results in increased negative regulation of ion transmembrane transporter activity] which results in decreased monoamine transmembrane transporter activity, in Astrocytes, Cells, Cultured (PMID 12485400)
- pseudoisocyanine results in increased negative regulation of ion transmembrane transporter activity, in Astrocytes, Cells, Cultured (PMID 12485400)
- [pseudoisocyanine results in increased negative regulation of ion transmembrane transporter activity] which results in decreased uptake of 1-Methyl-4-phenylpyridinium, in Astrocytes, Cells, Cultured (PMID 12485400)
